Organism: Bos taurus
Type: enzyme
EC: 1.3.5.1, 1.1.5.-
General function: Energy production and conversion
Specific function: Iron-sulfur protein (IP) subunit of succinate dehydrogenase (SDH) that is involved in complex II of the mitochondrial electron transport chain and is responsible for transferring electrons from succinate to ubiquinone (coenzyme Q)

Associated metabolites:
Succinic acid; Iron; Ubiquinol; QH2; Ubiquinone; Ubiquinol-6

Pathways:
Carbohydrate metabolism; Citric Acid Cycle (SMP0087163); Fumarate from succinate (eukaryal route): step 1/1; LPS and Citrate Signaling and Inflammation (SMP0120946); Mitochondrial Electron Transport Chain (SMP0087261); Tricarboxylic acid cycle; Warburg Effect (SMP0087270)

Protein: Succinate dehydrogenase [ubiquinone] iron-sulfur subunit, mitochondrial (gene SDHB, UniProt Q3T189, BMDBP00297)